trestolone acetate
Homo sapiens, Comparative Toxicogenomics Database, MeSH C013042

Trestolone acetate results in decreased expression of protein:
- SHBG (PMID 14602755)
